CAD
Organism: Homo sapiens

Complexes listed under this subunit:
1. CAD x6 [PDB; PDB:5g1p, PDB:5g1n, PDB:5g1o]
2. carbamoyl-phosphate synthase complex: CAD, CPS1 [Compleat; PMID 8626695]